cpsf1 (ZFIN:ZDB-GENE-040709-2)
Organism: Danio rerio
Type: Gene Ontology causal activity model

Annotated activities:
- cpsf1 acts causally upstream of or within cytosolic mRNA polyadenylation [mutant phenotype: PMID 21330472]
- cpsf1 acts causally upstream of or within definitive hemopoiesis [mutant phenotype: PMID 21330472]
- cpsf1 acts causally upstream of or within retinal ganglion cell axon guidance [mutant phenotype: PMID 30689892]